SynGO synapse annotation of RPL14
GO-CAM causal activity model. Organism: Homo sapiens.
Rationale: Human PSD was isolated from neocortical biopsies of nine adults and subjected to mass-spectrometry analysis. Supplementary Table 12 lists 748 proteins that were detected in all three replicates ("consensus hPSD").. Experimental description: "Biopsies of adults"

Annotated activities:
1. activity of RPL14 [PMID 21170055]
   occurs in: postsynaptic density (part of neocortex) [PMID 21170055]

Gene products: RPL14